bifunctional 5,10-methylene-tetrahydrofolate dehydrogenase (Bifunctional protein folD, folD, UniProt P24186)

Organism: Escherichia coli K-12
EC: 1.5.1.5; 3.5.4.9

Reactions catalysed
10-Formyltetrahydrofolate + Hydrogen Ion <=>  5,10-Methenyltetrahydrofolic acid  + Water
 5,10-Methenyltetrahydrofolic acid  + NADPH => 5,10-Methylene-THF + NADP
10-Formyltetrahydrofolate + Hydrogen Ion <=> 5,10-Methenyltetrahydrofolic acid + Water

Function
Involved in nucleotide binding. Catalyzes the oxidation of 5,10- methylenetetrahydrofolate to 5,10-methenyltetrahydrofolate and then the hydrolysis of 5,10-methenyltetrahydrofolate to 10- formyltetrahydrofolate. This enzyme is specific for NADP.